ZFP42: innate immunity interactions
Curated in InnateDB. Organism: Homo sapiens.

- MAP2K3 interacts with ZFP42 (physical association; MAP2K3 dna). chromatin immunoprecipitation assay, mesenchymal cell, umbilical cord, PMID 20463961